a 1,2-diacyl-3-(9Z,12Z-octadecadienoyl)-glycerol + an N-(omega-hydroxy-ultra-long chain fatty acyl)-sphingoid base = an N-[omega-(9Z,12Z-octadecadienoyloxy)-O-ultra-long chain fatty acyl]-sphingoid base + a 1,2-diacylglycerol
Rhea reaction RHEA:78115

Left side:
- a 1,2-diacyl-3-(9Z,12Z-octadecadienoyl)-glycerol [1,2-diacyl-3-linoleoylglycerol]: CHEBI:228231; formula C23H36O6R2, charge 0; SMILES [1*]C(=O)OCC(COC(=O)CCCCCCC/C=C\C/C=C\CCCCC)OC([2*])=O
- an N-(omega-hydroxy-ultra-long chain fatty acyl)-sphingoid base [ω-hydroxy-ultra-long chain fatty acylceramide]: CHEBI:144784; formula C5H10NO4R2, charge 0; SMILES [1*][C@@H](O)[C@H](CO)NC(=O)[2*]CO
Right side:
- an N-[omega-(9Z,12Z-octadecadienoyloxy)-O-ultra-long chain fatty acyl]-sphingoid base [ω-linoleoyloxy-O-ultra-long chain acylceramide]: CHEBI:144785; formula C23H40NO5R2, charge 0; SMILES [1*][C@@H](O)[C@H](CO)NC(=O)[2*]COC(=O)CCCCCCC/C=C\C/C=C\CCCCC
- a 1,2-diacylglycerol [1,2-diglyceride]: CHEBI:49172; formula C5H6O5R2, charge 0; SMILES [1*]C(=O)OCC(CO)OC([2*])=O
Reaction SMILES (left to right): [1*]C(=O)OCC(COC(=O)CCCCCCC/C=C\C/C=C\CCCCC)OC([2*])=O.[1*][C@@H](O)[C@H](CO)NC(=O)[2*]CO>>[1*][C@@H](O)[C@H](CO)NC(=O)[2*]COC(=O)CCCCCCC/C=C\C/C=C\CCCCC.[1*]C(=O)OCC(CO)OC([2*])=O
Status: preliminary, chemically balanced.
Gene Ontology function: GO:0106341 omega-hydroxyceramide transacylase activity
Specific form of: an N-(omega-hydroxy-ultra-long chain fatty acyl)-sphingoid base + a (9Z,12Z)-octadecadienoyl-containing triacyl-sn-glycerol = an N-[omega-(9Z,12Z-octadecadienoyloxy)-O-ultra-long chain fatty acyl]-sphingoid base + a diacylglycerol (RHEA:61528)
